MNXR161780: Phospholipid: diacylglycerol acyltransferase (18:1(9Z)/20:5(5Z,8Z,11Z,14Z,17Z)/22:6(4Z,7Z,10Z,13Z,16Z,19Z))

Reaction: 1,2-Diacyl-sn-glycerol(18:1(9Z)/20:5(5Z,8Z,11Z,14Z,17Z)) + Phosphatidylethanolamine(16:0/22:6(4Z,7Z,10Z,13Z,16Z,19Z)) = Triacylglycerol (18:1(9Z)/20:5(5Z,8Z,11Z,14Z,17Z)/22:6(4Z,7Z,10Z,13Z,16Z,19Z)) + 1-hexadecanoyl-sn-glycero-3-phosphoethanolamine
Not balanced or not checked.

The same reaction in each source database:
- BiGG PLDAGAT_OLE_EPA_DHA_PE_10_c (Phospholipid: diacylglycerol acyltransferase (18:1(9Z)/20:5(5Z,8Z,11Z,14Z,17Z)/22:6(4Z,7Z,10Z,13Z,16Z,19Z))): 1-Acyl-sn-glycero-3-phosphoethanolamine (n-C16:0) + Triacylglycerol (18:1(9Z)/20:5(5Z,8Z,11Z,14Z,17Z)/22:6(4Z,7Z,10Z,13Z,16Z,19Z)) = 1,2-Diacyl-sn-glycerol(18:1(9Z)/20:5(5Z,8Z,11Z,14Z,17Z)) + Phosphatidylethanolamine(16:0/22:6(4Z,7Z,10Z,13Z,16Z,19Z))
